Pathway figure: Anti-inflammatory effect and mechanism of atractylenolide I and III
Paper: Chemical Constitution, Pharmacological Effects and the Underlying Mechanism of Atractylenolides: A Review. Zhiyi Xie, et al. Molecules. 2023 May;28(10). PMC10224166, F3
Automatic matches of the figure's words to Homo sapiens gene names (unchecked): TLR4, MYD88, FPR1, JAK2, STAT3

Caption: Anti-inflammatory effect and mechanism of atractylenolide I and III. ATL I and III can produce anti-inflammatory effects through TLR4/MyD88 and PI3K/AKT signaling pathways, ATL III can produce anti-inflammatory effects through STAT3 and FPR1/NRF2 signaling pathways
